Talazoparib Drug Metabolism (SMP0130871, PW132539)

Organism: Homo sapiens
Category: Metabolite Pathway / Metabolic

Summary:
Talazoparib is a drug that is not metabolized by the human body as determined by current research and biotransformer analysis. Talazoparib passes through the liver and is then excreted from the body mainly through the kidney.

Proteins:
Solute carrier organic anion transporter family member 1B1 (SLCO1B1, Q9Y6L6)

Compounds and other labels in the diagram:
Liver

References:
PMID 29126136, PMID 10358072, PMID 10601278, PMID 10644574